One subsystem of iHN637, a genome-scale metabolic model of Clostridium ljungdahlii DSM 13528: 55 reactions and 11 genes.

1. Diacylglycerol kinase (n-C12:0)
   1,2-Diacyl-sn-glycerol (didodecanoyl, n-C12:0) + ATP -> ADP + H+ + 1,2-didodecanoyl-sn-glycerol 3-phosphate  (cytosol)
   Genes: CLJU_RS03985

2. CDP-diacylglycerol synthetase (n-C12:0), EC 2.7.7.41
   CTP + H+ + 1,2-didodecanoyl-sn-glycerol 3-phosphate -> CDP-1,2-didodecanoylglycerol + Diphosphate  (cytosol)
   Genes: CLJU_RS06465

3. Phosphatidylserine syntase (n-C12:0), EC 2.7.8.8
   CDP-1,2-didodecanoylglycerol + L-Serine -> CMP + H+ + Phosphatidylserine (didodecanoyl, n-C12:0)  (cytosol)
   Genes: CLJU_RS01425

4. Phosphatidylserine decarboxylase (n-C12:0), EC 4.1.1.65
   H+ + Phosphatidylserine (didodecanoyl, n-C12:0) -> CO2 + Phosphatidylethanolamine (didodecanoyl, n-C12:0)  (cytosol)
   Genes: CLJU_RS00340

5. Phosphatidylglycerol synthase (n-C12:0), EC 2.7.8.5
   CDP-1,2-didodecanoylglycerol + Glycerol 3-phosphate -> CMP + H+ + Phosphatidylglycerophosphate (didodecanoyl, n-C12:0)  (cytosol)
   Genes: CLJU_RS06515

6. Phosphatidylglycerol phosphate phosphatase (n-C14:0), EC 3.1.3.27
   H2O + Phosphatidylglycerophosphate (didodecanoyl, n-C12:0) -> Phosphatidylglycerol (didodecanoyl, n-C12:0) + Phosphate  (cytosol)

7. Cardiolipin synthase (n-C12:0)
   2 Phosphatidylglycerol (didodecanoyl, n-C12:0) <-> Cardiolipin (tetradodecanoyl, n-C12:0) + Glycerol  (cytosol)
   Genes: CLJU_RS14325 or CLJU_RS04385

8. Cardiolipin synthase (n-C14:0)
   2 Phosphatidylglycerol (ditetradecanoyl, n-C14:0) <-> Cardiolipin (tetratetradecanoyl, n-C14:0) + Glycerol  (cytosol)
   Genes: CLJU_RS14325 or CLJU_RS04385

9. Cardiolipin synthase (n-C16:0)
   2 Phosphatidylglycerol (dihexadecanoyl, n-C16:0) <-> Cardiolipin (tetrahexadecanoyl, n-C16:0) + Glycerol  (cytosol)
   Genes: CLJU_RS14325 or CLJU_RS04385

10. Cardiolipin synthase (n-C16:1)
   2 Phosphatidylglycerol (dihexadec-9-enoyl, n-C16:1) <-> Cardiolipin (tetrahexadec-9-enoyl, n-C16:1) + Glycerol  (cytosol)
   Genes: CLJU_RS14325 or CLJU_RS04385

11. Cardiolipin synthase (n-C18:0)
   2 Phosphatidylglycerol (dioctadecanoyl, n-C18:0) <-> Cardiolipin (tetraoctadecanoyl, n-C18:0) + Glycerol  (cytosol)
   Genes: CLJU_RS14325 or CLJU_RS04385

12. Cardiolipin synthase (n-C18:1)
   2 Phosphatidylglycerol (dioctadec-11-enoyl, n-C18:1) <-> Cardiolipin (tetraoctadec-11-enoyl, n-C18:1) + Glycerol  (cytosol)
   Genes: CLJU_RS04385 or CLJU_RS14325

13. Glycerol-3-phosphate acyltransferase (C14:0), EC 2.3.1.15
   Glycerol 3-phosphate + Myristoyl-ACP (n-C14:0ACP) -> 1-tetradecanoyl-sn-glycerol 3-phosphate + Acyl carrier protein  (cytosol)
   Genes: CLJU_RS06280

14. 1-tetradecanoyl-sn-glycerol 3-phosphate O-acyltransferase (n-C14:0), EC 2.3.1.51
   1-tetradecanoyl-sn-glycerol 3-phosphate + Myristoyl-ACP (n-C14:0ACP) -> Acyl carrier protein + 1,2-ditetradecanoyl-sn-glycerol 3-phosphate  (cytosol)
   Genes: CLJU_RS19340 or CLJU_RS03245

15. CDP-diacylglycerol synthetase (n-C14:0), EC 2.7.7.41
   CTP + H+ + 1,2-ditetradecanoyl-sn-glycerol 3-phosphate -> CDP-1,2-ditetradecanoylglycerol + Diphosphate  (cytosol)
   Genes: CLJU_RS06465

16. Phosphatidylserine syntase (n-C14:0)
   CDP-1,2-ditetradecanoylglycerol + L-Serine -> CMP + H+ + Phosphatidylserine (ditetradecanoyl, n-C14:0)  (cytosol)
   Genes: CLJU_RS01425

17. Phosphatidylserine decarboxylase (n-C14:0)
   H+ + Phosphatidylserine (ditetradecanoyl, n-C14:0) -> CO2 + Phosphatidylethanolamine (ditetradecanoyl, n-C14:0)  (cytosol)
   Genes: CLJU_RS00340

18. Phosphatidylglycerol synthase (n-C14:0)
   CDP-1,2-ditetradecanoylglycerol + Glycerol 3-phosphate -> CMP + H+ + Phosphatidylglycerophosphate (ditetradecanoyl, n-C14:0)  (cytosol)
   Genes: CLJU_RS06515

19. Phosphatidylglycerol phosphate phosphatase (n-C14:0)
   H2O + Phosphatidylglycerophosphate (ditetradecanoyl, n-C14:0) -> Phosphatidylglycerol (ditetradecanoyl, n-C14:0) + Phosphate  (cytosol)

20. Glycerol-3-phosphate acyltransferase (C18:1), EC 2.3.1.15
   Glycerol 3-phosphate + Cis-octadec-11-enoyl-[acyl-carrier protein] (n-C18:1) -> 1-octadec-11-enoyl-sn-glycerol 3-phosphate + Acyl carrier protein  (cytosol)
   Genes: CLJU_RS06280

21. 1-octadec-7-enoyl-sn-glycerol 3-phosphate O-acyltransferase (n-C18:1), EC 2.3.1.51
   1-octadec-11-enoyl-sn-glycerol 3-phosphate + Cis-octadec-11-enoyl-[acyl-carrier protein] (n-C18:1) -> Acyl carrier protein + 1,2-dioctadec-11-enoyl-sn-glycerol 3-phosphate  (cytosol)
   Genes: CLJU_RS03245 or CLJU_RS19340

22. CDP-diacylglycerol synthetase (n-C18:1), EC 2.7.7.41
   CTP + H+ + 1,2-dioctadec-11-enoyl-sn-glycerol 3-phosphate -> CDP-1,2-dioctadec-11-enoylglycerol + Diphosphate  (cytosol)
   Genes: CLJU_RS06465

23. Phosphatidylglycerol synthase (n-C18:1), EC 2.7.8.5
   CDP-1,2-dioctadec-11-enoylglycerol + Glycerol 3-phosphate -> CMP + H+ + Phosphatidylglycerophosphate (dioctadec-11-enoyl, n-C18:1)  (cytosol)
   Genes: CLJU_RS06515

24. Phosphatidylglycerol phosphate phosphatase (n-C18:1), EC 3.1.3.27
   H2O + Phosphatidylglycerophosphate (dioctadec-11-enoyl, n-C18:1) -> Phosphatidylglycerol (dioctadec-11-enoyl, n-C18:1) + Phosphate  (cytosol)

25. Phosphatidylserine syntase (n-C18:1), EC 2.7.8.8
   CDP-1,2-dioctadec-11-enoylglycerol + L-Serine -> CMP + H+ + Phosphatidylserine (dioctadec-11-enoyl, n-C18:1)  (cytosol)
   Genes: CLJU_RS01425

26. Phosphatidylserine decarboxylase (n-C18:1), EC 4.1.1.65
   H+ + Phosphatidylserine (dioctadec-11-enoyl, n-C18:1) -> CO2 + Phosphatidylethanolamine (dioctadec-11-enoyl, n-C18:1)  (cytosol)
   Genes: CLJU_RS00340

27. Glycerol-3-phosphate acyltransferase (C12:0), EC 2.3.1.15
   Dodecanoyl-ACP (n-C12:0ACP) + Glycerol 3-phosphate -> 1-dodecanoyl-sn-glycerol 3-phosphate + Acyl carrier protein  (cytosol)
   Genes: CLJU_RS06280

28. 1-tetradecanoyl-sn-glycerol 3-phosphate O-acyltransferase (n-C12:0), EC 2.3.1.51
   1-dodecanoyl-sn-glycerol 3-phosphate + Dodecanoyl-ACP (n-C12:0ACP) -> Acyl carrier protein + 1,2-didodecanoyl-sn-glycerol 3-phosphate  (cytosol)
   Genes: CLJU_RS19340 or CLJU_RS03245

29. Glycerol-3-phosphate acyltransferase (C16:0), EC 2.3.1.15
   Glycerol 3-phosphate + Palmitoyl-ACP (n-C16:0ACP) -> 1-hexadecanoyl-sn-glycerol 3-phosphate + Acyl carrier protein  (cytosol)
   Genes: CLJU_RS06280

30. 1-hexadecanoyl-sn-glycerol 3-phosphate O-acyltransferase (n-C16:0), EC 2.3.1.51
   1-hexadecanoyl-sn-glycerol 3-phosphate + Palmitoyl-ACP (n-C16:0ACP) -> Acyl carrier protein + 1,2-dihexadecanoyl-sn-glycerol 3-phosphate  (cytosol)
   Genes: CLJU_RS19340 or CLJU_RS03245

31. CDP-diacylglycerol synthetase (n-C16:0), EC 2.7.7.41
   CTP + H+ + 1,2-dihexadecanoyl-sn-glycerol 3-phosphate -> CDP-1,2-dihexadecanoylglycerol + Diphosphate  (cytosol)
   Genes: CLJU_RS06465

32. Phosphatidylserine syntase (n-C16:0), EC 2.7.8.8
   CDP-1,2-dihexadecanoylglycerol + L-Serine -> CMP + H+ + Phosphatidylserine (dihexadecanoyl, n-C16:0)  (cytosol)
   Genes: CLJU_RS01425

33. Phosphatidylserine decarboxylase (n-C16:0), EC 4.1.1.65
   H+ + Phosphatidylserine (dihexadecanoyl, n-C16:0) -> CO2 + Phosphatidylethanolamine (dihexadecanoyl, n-C16:0)  (cytosol)
   Genes: CLJU_RS00340

34. Phosphatidylglycerol synthase (n-C16:0), EC 2.7.8.5
   CDP-1,2-dihexadecanoylglycerol + Glycerol 3-phosphate -> CMP + H+ + Phosphatidylglycerophosphate (dihexadecanoyl, n-C16:0)  (cytosol)
   Genes: CLJU_RS06515

35. Phosphatidylglycerol phosphate phosphatase (n-C16:0), EC 3.1.3.27
   H2O + Phosphatidylglycerophosphate (dihexadecanoyl, n-C16:0) -> Phosphatidylglycerol (dihexadecanoyl, n-C16:0) + Phosphate  (cytosol)

36. Glycerol-3-phosphate acyltransferase (C16:1), EC 2.3.1.15
   Glycerol 3-phosphate + Cis-hexadec-9-enoyl-[acyl-carrier protein] (n-C16:1) -> 1-hexadec-9-enoyl-sn-glycerol 3-phosphate + Acyl carrier protein  (cytosol)
   Genes: CLJU_RS06280

37. 1-hexadec-7-enoyl-sn-glycerol 3-phosphate O-acyltransferase (n-C16:1), EC 2.3.1.51
   1-hexadec-9-enoyl-sn-glycerol 3-phosphate + Cis-hexadec-9-enoyl-[acyl-carrier protein] (n-C16:1) -> Acyl carrier protein + 1,2-dihexadec-9-enoyl-sn-glycerol 3-phosphate  (cytosol)
   Genes: CLJU_RS03245 or CLJU_RS19340

38. CDP-diacylglycerol synthetase (n-C16:1), EC 2.7.7.41
   CTP + H+ + 1,2-dihexadec-9-enoyl-sn-glycerol 3-phosphate -> CDP-1,2-dihexadec-9-enoylglycerol + Diphosphate  (cytosol)
   Genes: CLJU_RS06465

39. Phosphatidylserine syntase (n-C16:1), EC 2.7.8.8
   CDP-1,2-dihexadec-9-enoylglycerol + L-Serine -> CMP + H+ + Phosphatidylserine (dihexadec-9-enoyl, n-C16:1)  (cytosol)
   Genes: CLJU_RS01425

40. Phosphatidylserine decarboxylase (n-C16:1), EC 4.1.1.65
   H+ + Phosphatidylserine (dihexadec-9-enoyl, n-C16:1) -> CO2 + Phosphatidylethanolamine (dihexadec-9enoyl, n-C16:1)  (cytosol)
   Genes: CLJU_RS00340

41. Phosphatidylglycerol synthase (n-C16:1), EC 2.7.8.5
   CDP-1,2-dihexadec-9-enoylglycerol + Glycerol 3-phosphate -> CMP + H+ + Phosphatidylglycerophosphate (dihexadec-9-enoyl, n-C16:1)  (cytosol)
   Genes: CLJU_RS06515

42. Phosphatidylglycerol phosphate phosphatase (n-C16:1), EC 3.1.3.27
   H2O + Phosphatidylglycerophosphate (dihexadec-9-enoyl, n-C16:1) -> Phosphatidylglycerol (dihexadec-9-enoyl, n-C16:1) + Phosphate  (cytosol)

43. Glycerol-3-phosphate acyltransferase (C18:0), EC 2.3.1.15
   Glycerol 3-phosphate + Octadecanoyl-ACP (n-C18:0ACP) -> 1-octadecanoyl-sn-glycerol 3-phosphate + Acyl carrier protein  (cytosol)
   Genes: CLJU_RS06280

44. 1-octadecanoyl-sn-glycerol 3-phosphate O-acyltransferase (n-C18:0), EC 2.3.1.51
   1-octadecanoyl-sn-glycerol 3-phosphate + Octadecanoyl-ACP (n-C18:0ACP) -> Acyl carrier protein + 1,2-dioctadecanoyl-sn-glycerol 3-phosphate  (cytosol)
   Genes: CLJU_RS03245 or CLJU_RS19340

45. CDP-diacylglycerol synthetase (n-C18:0), EC 2.7.7.41
   CTP + H+ + 1,2-dioctadecanoyl-sn-glycerol 3-phosphate -> CDP-1,2-dioctadecanoylglycerol + Diphosphate  (cytosol)
   Genes: CLJU_RS06465

46. Phosphatidylserine syntase (n-C18:0), EC 2.7.8.8
   CDP-1,2-dioctadecanoylglycerol + L-Serine -> CMP + H+ + Phosphatidylserine (dioctadecanoyl, n-C18:0)  (cytosol)
   Genes: CLJU_RS01425

47. Phosphatidylserine decarboxylase (n-C18:0), EC 4.1.1.65
   H+ + Phosphatidylserine (dioctadecanoyl, n-C18:0) -> CO2 + Phosphatidylethanolamine (dioctadecanoyl, n-C18:0)  (cytosol)
   Genes: CLJU_RS00340

48. Phosphatidylglycerol synthase (n-C18:0), EC 2.7.8.5
   CDP-1,2-dioctadecanoylglycerol + Glycerol 3-phosphate -> CMP + H+ + Phosphatidylglycerophosphate (dioctadecanoyl, n-C18:0)  (cytosol)
   Genes: CLJU_RS06515

49. Phosphatidylglycerol phosphate phosphatase (n-C18:0), EC 3.1.3.27
   H2O + Phosphatidylglycerophosphate (dioctadecanoyl, n-C18:0) -> Phosphatidylglycerol (dioctadecanoyl, n-C18:0) + Phosphate  (cytosol)

50. Glycerol-3-phosphate dehydrogenase (NADP), EC 1.1.1.94
   Glycerol 3-phosphate + Nicotinamide adenine dinucleotide phosphate <-> Dihydroxyacetone phosphate + H+ + Nicotinamide adenine dinucleotide phosphate - reduced  (cytosol)
   Genes: gpsA [CLJU_RS06125]

51. Diacylglycerol kinase (n-C14:0)
   1,2-Diacyl-sn-glycerol (ditetradecanoyl, n-C14:0) + ATP -> ADP + H+ + 1,2-ditetradecanoyl-sn-glycerol 3-phosphate  (cytosol)
   Genes: CLJU_RS03985

52. Diacylglycerol kinase (n-C16:0), EC 2.7.1.107
   1,2-Diacyl-sn-glycerol (dihexadecanoyl, n-C16:0) + ATP -> ADP + H+ + 1,2-dihexadecanoyl-sn-glycerol 3-phosphate  (cytosol)
   Genes: CLJU_RS03985

53. Diacylglycerol kinase (n-C16:1)
   1,2-Diacyl-sn-glycerol (dihexadec-9-enoyl, n-C16:1) + ATP -> ADP + H+ + 1,2-dihexadec-9-enoyl-sn-glycerol 3-phosphate  (cytosol)
   Genes: CLJU_RS03985

54. Diacylglycerol kinase (n-C18:0)
   1,2-Diacyl-sn-glycerol (dioctadecanoyl, n-C18:0) + ATP -> ADP + H+ + 1,2-dioctadecanoyl-sn-glycerol 3-phosphate  (cytosol)
   Genes: CLJU_RS03985

55. Diacylglycerol kinase (n-C18:1)
   1,2-Diacyl-sn-glycerol (dioctadec-11-enoyl, n-C18:1) + ATP -> ADP + H+ + 1,2-dioctadec-11-enoyl-sn-glycerol 3-phosphate  (cytosol)
   Genes: CLJU_RS03985

Genes: CLJU_RS19340, CLJU_RS03245, CLJU_RS14325, CLJU_RS04385, CLJU_RS03985, CLJU_RS06465, CLJU_RS06280, gpsA, CLJU_RS00340, CLJU_RS01425, CLJU_RS06515

Subsystem: Glycerophospholipid Metabolism